EC 3.6.1.B18: inositol diphosphate 1-phosphatase (BRENDA)

Protein in Schizosaccharomyces pombe: asp1 (O74429) (bifunctional kinase/phosphatase, cf. EC 2.7.4.21, EC 2.7.4.24) [Wang 2015]
Reaction and mechanism in Schizosaccharomyces pombe: 1,5-bis(diphospho)-1D-myo-inositol 2,3,4,6-tetrakisphosphate + 2 H2O = 1D-myo-inositol 1,2,3,4,5,6-hexakisphosphate + 2 phosphate ((2)) [Wang 2015]; 1-diphospho-1D-myo-inositol 2,3,4,5,6-pentakisphosphate + H2O = 1D-myo-inositol 1,2,3,4,5,6-hexakisphosphate + phosphate ((1)) [Wang 2015]
Substrates and products in Schizosaccharomyces pombe: 1,5-bis(diphospho)-1D-myo-inositol 2,3,4,6-tetrakisphosphate + 2 H2O -> 1D-myo-inositol 1,2,3,4,5,6-hexakisphosphate + 2 phosphate [Wang 2015]; 1-diphospho-1D-myo-inositol 2,3,4,5,6-pentakisphosphate + H2O -> 1D-myo-inositol 1,2,3,4,5,6-hexakisphosphate + phosphate [Wang 2015]; enzyme specifically hydrolyzes the 1-diester phosphate of 1-InsP7 and 1,5-InsP8. No substrates are 1D-myo-inositol 1,2,3,4,5,6-hexakisphosphate, 2-diphospho-1D-myo-inositol 1,3,4,5,6-pentakisphosphate, 3-diphospho-1D-myo-inositol 1,2,4,5,6-pentakisphosphate, 4-diphospho-1D-myo-inositol 1,2,3,5,6-pentakisphosphate, 5-diphospho-1D-myo-inositol 1,2,3,4,6-pentakisphosphate, 6-diphospho-1D-myo-inositol 1,2,3,4,5-pentakisphosphate, or 3,5-bis(diphospho)-1D-myo-inositol 1,2,4,6-tetrakisphosphate [Wang 2015]
Cofactors in Schizosaccharomyces pombe: 2Fe-2S-center (presence of about 2 atoms of iron and acid-labile sulfide per Asp1 molecule. The [2Fe-2S]2+ cluster substantially inhibits the phosphatase activity of Asp1) [Wang 2015]
Variants in Schizosaccharomyces pombe: a recombinant Asp1 construct that contains the putative phosphatase domain residues Asp1371-920, is able to dephosphorylate substrates 1-diphospho-1D-myo-inositol 2,3,4,5,6-pentakisphosphate and 1,5-bis(diphospho)-1D-myo-inositol 2,3,4,6-tetrakisphosphate [Wang 2015]
Names used in Schizosaccharomyces pombe: ASP1 [Wang 2015]

Protein in Homo sapiens: PPIP5K1 (Q6PFW1) (bifunctional kinase/phosphatase, cf. EC 2.7.4.21, EC 2.7.4.24) [Wang 2015]
Substrates and products in Homo sapiens: 1,5-bis(diphospho)-1D-myo-inositol 2,3,4,6-tetrakisphosphate + H2O -> 5-diphospho-1D-myo-inositol 1,2,3,4,6-pentakisphosphate + phosphate [Wang 2015]; no substrates are 1D-myo-inositol 1,2,3,4,5,6-hexakisphosphate, 2-diphospho-1D-myo-inositol 1,3,4,5,6-pentakisphosphate, 3-diphospho-1D-myo-inositol 1,2,4,5,6-pentakisphosphate, 4-diphospho-1D-myo-inositol 1,2,3,5,6-pentakisphosphate, 5-diphospho-1D-myo-inositol 1,2,3,4,6-pentakisphosphate, 6-diphospho-1D-myo-inositol 1,2,3,4,5-pentakisphosphate, or 3,5-bis(diphospho)-1D-myo-inositol 1,2,4,6-tetrakisphosphate [Wang 2015]
Cloning in Homo sapiens: expression in Drosophila melanogaster [Wang 2015]
Names used in Homo sapiens: ASP1 [Wang 2015]

Protein in Schizosaccharomyces pombe 972: asp1 (O74429) (bifunctional kinase/phosphatase, cf. EC 2.7.4.21, EC 2.7.4.24) [Wang 2015]
Substrates and products in Schizosaccharomyces pombe 972: 1,5-bis(diphospho)-1D-myo-inositol 2,3,4,6-tetrakisphosphate + 2 H2O -> 1D-myo-inositol 1,2,3,4,5,6-hexakisphosphate + 2 phosphate [Wang 2015]; 1-diphospho-1D-myo-inositol 2,3,4,5,6-pentakisphosphate + H2O -> 1D-myo-inositol 1,2,3,4,5,6-hexakisphosphate + phosphate [Wang 2015]; enzyme specifically hydrolyzes the 1-diester phosphate of 1-InsP7 and 1,5-InsP8. No substrates are 1D-myo-inositol 1,2,3,4,5,6-hexakisphosphate, 2-diphospho-1D-myo-inositol 1,3,4,5,6-pentakisphosphate, 3-diphospho-1D-myo-inositol 1,2,4,5,6-pentakisphosphate, 4-diphospho-1D-myo-inositol 1,2,3,5,6-pentakisphosphate, 5-diphospho-1D-myo-inositol 1,2,3,4,6-pentakisphosphate, 6-diphospho-1D-myo-inositol 1,2,3,4,5-pentakisphosphate, or 3,5-bis(diphospho)-1D-myo-inositol 1,2,4,6-tetrakisphosphate [Wang 2015]

References:
[Wang 2015] Wang, H.; Nair, V.S.; Holland, A.A.; Capolicchio, S.; Jessen, H.J.; Johnson, M.K.; Shears, S.B. Asp1 from Schizosaccharomyces pombe binds a [2Fe-2S](2+) cluster which inhibits inositol pyrophosphate 1-phosphatase activity (2015), Biochemistry, 54, 6462-6474 .